Organism: Homo sapiens
Source: UniProt family, family

Members (2):
1. SLC20A1, SLC20A2

Category: Inorganic phosphate transporter (PiT) (TC 2.A.20)